Curated chemical-gene interactions, Comparative Toxicogenomics Database
Organism: Homo sapiens

The compound results in increased activity of protein:
- CASP3, CASP8, CASP9 (PMID 19481592)

The compound results in increased expression of mRNA:
- BAK1, BAX (PMID 19481592)

The compound results in increased expression of protein:
- BAK1, BAX (PMID 19481592)

The compound results in decreased expression of mRNA:
- BCL2, BCL2L1 (PMID 19481592)

The compound results in decreased expression of protein:
- BCL2, BCL2L1 (PMID 19481592)

The compound affects the localization of protein:
- CYCS (PMID 19481592)

Interactions in context:
- the compound inhibits the reaction [4-cresol results in increased expression of F2RL1 mRNA] (PMID 32757783)
- the compound inhibits the reaction [4-cresol results in increased expression of F2RL1 protein] (PMID 32757783)
- the compound inhibits the reaction [Indican results in increased expression of F2RL1 mRNA] (PMID 32757783)
- the compound inhibits the reaction [Indican results in increased expression of F2RL1 protein] (PMID 32757783)

Compound: Trypsin Inhibitors (MeSH D014361)
